Reaction: PMF [side 1] + triarsenite [side 2] = PMF [side 2] + triarsenite [side 1]
Mass and charge balanced. Transport between compartments.
Compounds:
- PMF (MNXM01; mnx:PMF), H, charge 1, SMILES [H+]
- triarsenite (MNXM735956; metacycM:CPD-24331), As3O6, charge -3, SMILES [O-][As]1O[As]([O-])O[As]([O-])O1

The same reaction in each source database:
- ModelSEED: H+ [outside] + As(III) [inside] = H+ [inside] + As(III) [outside]

Names: TRANS-RXN0-264.cp

Source identifiers: ModelSEED rxn29124
MetaNetX MNXR178658
